Pathway figure: Chain reaction hypothesis
Paper: CYP46A1 activation by low-dose efavirenz uncovers the link between brain cholesterol metabolism, energetics, and vasculature. Natalia Mast, et al. Biomed Pharmacother. 2026 Jun;199(NA). PMC13243862, F1
Possible Homo sapiens genes, matched automatically to the figure's text: MT-TA, GPR17, CYP46A1
Possible Mus musculus genes, matched automatically to the figure's text: mt-Ta, Ltp, Gpr17, Cyp46a1

Caption: The chain reaction hypothesis. Schematic representation of the chain reaction hypothesis explaining the multiplicity of CYP46A1 activity effects in the brain. Brown, green, magenta, and olive colors indicate different primary (1°) CYP46A1 activity effects with the corresponding secondary (2°) effects being in a lighter color shade. Thick feathered black arrows start from the 1° effects, and thin black arrows link the 1° and 2° events; the latter being labeled as unconditional or currently conditional. Dashed arrows indicate multiple steps, and ↕ indicates modulation (increase or decrease). We first found that increased and decreased sterol fluxes had opposite effects (no sex differences) on physico-chemical membrane properties, synaptosomal glutamate release, and inhibition of membrane-dependent protein kinases and protein phosphatases [32]. The latter explained altered protein phosphorylation in the brain of EFV-treated vs control 5XFAD mice and Cyp46a1−/−vs WT mice [29,186]. Next, we linked sterol flux to the acetyl-CoA production based on changes in synaptosomal proteome in EFV-treated vs control 5XFAD male mice [30] as well as the measurements of the acetyl-CoA pools in brain homogenates and mitochondria of EFV-treated vs control 5XFAD mice of both sexes [39,187] and male Cyp46a1−/− vs WT mice [30,31]. Both acetyl-CoA pools were increased and decreased upon increase and decrease, respectively, of sterol fluxes and affected the levels of acetylcholine [39,187], which are decreased in AD [188]. Effects on other processes were suggested as well based on functional enrichments in the mutiomics studies of EFV-treated vs control 5XFAD male mice [31]. Then we linked acetyl-CoA production to the mevalonate portion of the cholesterol biosynthesis pathway (the first eight steps) as a total of three acetyl-CoA molecules are necessary for mevalonate synthesis, the rate-limiting and irreversible step in cholesterol biosynthesis [189]. Despite cholesterol supply from astrocytes [98], mevalonate synthesis is active in brain neurons to ensure the production of non-sterol compounds [isopentyl tRNA, dolichol, ubiquinone, geranyl pyrophosphate (PP) and farnesyl-PP] and to couple mevalonate synthesis to cholesterol elimination by CYP46A1 [3,4,190]. The non-sterol compounds in the mevalonate pathway are essential for many brain processes [23,44], and several of these processes have already been shown to depend on CYP46A1 activity: long-term potentiation (LTP), protein prenylation, and sGTPase signaling [31,44,45]. Finally, 24HC can bind to INSIG1 (insulin-induced gene 1), LXRs (liver X receptors), NMDARs (N-methyl-D-aspartate receptors), and GPR17 (G protein-coupled receptor 17) and affect cellular cholesterol biosynthesis, efflux, and transport [191], fatty acid biosynthesis [192], cognitive and motor functions [13,14,20,22,33,34,36–38,192,193], myelination [36,194–198], autophagy [21,22], lysosomal processing [13,22,199,200], malignant cell growth [14], and cell survival [14]. We suggest that signaling via 24HC could serve as a shunt to both 1° and 2° CYP46A1 activity effects. Thus, altered CYP46A1 expression or activity in the brain can trigger a chain reaction, i.e., a sequence of 1° events, which in turn elicit 2° effects and collectively underlie the multiplicity of the brain CYP46A1 effects. HMG-CoA, 3-hydroxy-3-methylglutaryl-CoA; PP, pyrophosphate
